Tax1-binding protein 1
KEGG ortholog K21347
Symbol: TAX1BP1

[Pathways]
Mitophagy - animal (map04137)
Autophagy - animal (map04140)

[Functional classification]
KEGG Orthology (KO) > Brite Hierarchies > Protein families: genetic information processing > Membrane trafficking
KEGG Orthology (KO) > Brite Hierarchies > Protein families: genetic information processing > Mitochondrial biogenesis
Membrane trafficking > Autophagy > Mitophagy > PINK1-Parkin associated proteins
Membrane trafficking > Autophagy > Xenophagy > Cargo receptors
Mitochondrial biogenesis > Mitochondrial quality control factors > Mitophagy factors > Parkin-dependent mechanism factors

[Genes in model organisms]
Homo sapiens (human): TAX1BP1
Mus musculus (house mouse): Tax1bp1
Rattus norvegicus (rat): Tax1bp1
Danio rerio (zebrafish): tax1bp1b, tax1bp1a

[References]
De Valck D et al. The zinc finger protein A20 interacts with a novel anti-apoptotic protein which is cleaved by specific caspases. Oncogene 18:4182-90 (1999) doi:10.1038/sj.onc.1202787
